Possible Homo sapiens genes, matched automatically to the figure's text: MTOR, EBP, TSC2, RAC1, BCR, SYK, MYC, CD19, CCND1, RBL2, PTEN, BAD, PI3, RXRA, MDM2

Paper: PMC5516940
Pathway figure: Proteomics analyses of prostate cancer cells reveals cellular pathways associated with androgen resistance
